Ligand: methazolamide
Type: synthetic organic, approved drug

Targets:
1. carbonic anhydrase 1 [CA1] (inhibitor, inhibition; pKi 7.3-7.5; human; PMID 16039848, 15686894)
2. carbonic anhydrase 12 [CA12] (inhibitor, inhibition; pKi 8.5; human; PMID 15686894)
3. carbonic anhydrase 14 [CA14] (inhibitor, inhibition; pKi 7.6; human; PMID 16039848)
4. carbonic anhydrase 4 [CA4] (inhibitor, inhibition; pKi 7.6; human; PMID 16039848)
5. carbonic anhydrase 7 [CA7] (inhibitor, inhibition; pKi 8.7; human; PMID 23965175)